Description copied from Phage tail proteins:
This subsystem is a collection of tail proteins of tailed bacteriophages.

Notes copied from Phage tail proteins:

These are the curators' notes on the SEED subsystem Phage tail fiber proteins.